Pathway: chorismate biosynthesis
Organism: Francisella tularensis subsp. tularensis (strain WY96-3418)

Class: Metabolic intermediate biosynthesis

Sub-pathway: chorismate from D-erythrose 4-phosphate and phosphoenolpyruvate
Step 2 of 7: 3-dehydroquinate synthase, gene aroB (FTW_1193), UniProt A4IYI9, EC 4.2.3.4
  7-phospho-2-dehydro-3-deoxy-D-arabino-heptonate = 3-dehydroquinate + phosphate [RHEA:21968]
  Cofactors: Co(2+), Zn(2+), NAD(+)
  Location: Cytoplasm
  Evidence for the pathway: by sequence model
Step 3 of 7: 3-dehydroquinate dehydratase, gene aroQ (FTW_1599), UniProt A4IZE9, EC 4.2.1.10
  3-dehydroquinate = 3-dehydroshikimate + H2O [RHEA:21096]
  Function: Catalyzes a trans-dehydration via an enolate intermediate.
  Evidence for the pathway: by sequence model
Step 5 of 7: Shikimate kinase, gene aroK (FTW_1194), UniProt A4IYJ0, EC 2.7.1.71
  shikimate + ATP = 3-phosphoshikimate + ADP + H(+) [RHEA:13121]
  Cofactors: Mg(2+)
  Location: Cytoplasm
  Evidence for the pathway: by sequence model
Step 7 of 7: Chorismate synthase, gene aroC (FTW_1304), UniProt A4IYS7, EC 4.2.3.5
  5-O-(1-carboxyvinyl)-3-phosphoshikimate = chorismate + phosphate [RHEA:21020]
  Cofactors: FMNH2
  Evidence for the pathway: by sequence model
